Pentose Phosphate Pathway in Shigella dysenteriae Sd197
Subsystem of iSDY_1059, a genome-scale metabolic model of Shigella dysenteriae Sd197. It holds 12 reactions and 11 genes.

- D-Glucose 6-phosphate + Nicotinamide adenine dinucleotide phosphate <-> 6-phospho-D-glucono-1,5-lactone + H+ + Nicotinamide adenine dinucleotide phosphate - reduced in the cytosol. Glucose 6-phosphate dehydrogenase (EC 1.1.1.363, 1.1.1.49), encoded by zwf. Rhea 15842, 15843; KEGG R00835; MetaNetX MNXR99907.
- 6-phospho-D-glucono-1,5-lactone + H2O -> 6-Phospho-D-gluconate + H+ in the cytosol. 6-phosphogluconolactonase (EC 3.1.1.31), encoded by ybhE. Rhea 12559, 12556; KEGG R02035; MetaNetX MNXR102539.
- 6-Phospho-D-gluconate -> 2-Dehydro-3-deoxy-D-gluconate 6-phosphate + H2O in the cytosol. 6-phosphogluconate dehydratase (EC 4.2.1.12), encoded by edd. Rhea 17280, 17278; KEGG R02036; MetaNetX MNXR97898.
- 2-Dehydro-3-deoxy-D-gluconate 6-phosphate -> Glyceraldehyde 3-phosphate + Pyruvate in the cytosol. 2-dehydro-3-deoxy-phosphogluconate aldolase (EC 4.1.2.14, 4.1.2.55), encoded by eda. Rhea 17092, 17091; KEGG R05605; MetaNetX MNXR97897.
- Alpha-D-Ribose 5-phosphate + D-Xylulose 5-phosphate <-> Glyceraldehyde 3-phosphate + Sedoheptulose 7-phosphate in the cytosol. Transketolase (EC 2.2.1.1), encoded by tktA. MetaNetX MNXR104868.
- D-Erythrose 4-phosphate + D-Xylulose 5-phosphate <-> D-Fructose 6-phosphate + Glyceraldehyde 3-phosphate in the cytosol. Transketolase (EC 2.2.1.1), encoded by tktA. Rhea 27627, 27628; KEGG R01830; MetaNetX MNXR104869.
- Glyceraldehyde 3-phosphate + Sedoheptulose 7-phosphate <-> D-Erythrose 4-phosphate + D-Fructose 6-phosphate in the cytosol. Transaldolase (EC 2.2.1.2), encoded by talB. Rhea 17056, 17055; KEGG R01827; MetaNetX MNXR104715.
- Sedoheptulose 1,7-bisphosphate <-> Dihydroxyacetone phosphate + D-Erythrose 4-phosphate in the cytosol. Sedoheptulose 1,7-bisphosphate D-glyceraldehyde-3-phosphate-lyase (EC 4.1.2.13), encoded by fba. Rhea 30167, 30170; KEGG R01829; MetaNetX MNXR99461.
- ATP + Sedoheptulose 7-phosphate -> ADP + H+ + Sedoheptulose 1,7-bisphosphate in the cytosol. Phosphofructokinase (s7p) (EC 2.7.1.11), encoded by pfkA. Rhea 31445, 31446; KEGG R01843; MetaNetX MNXR102510.
- 6-Phospho-D-gluconate + Nicotinamide adenine dinucleotide phosphate -> CO2 + Nicotinamide adenine dinucleotide phosphate - reduced + D-Ribulose 5-phosphate in the cytosol. Phosphogluconate dehydrogenase (EC 1.1.1.44, 1.1.1.351), encoded by gnd. Rhea 10116, 10117; KEGG R01528; MetaNetX MNXR100389.
- D-Ribulose 5-phosphate <-> D-Xylulose 5-phosphate in the cytosol. Ribulose 5-phosphate 3-epimerase (EC 5.1.3.1), encoded by rpe. Rhea 13677, 13680; KEGG R01529; MetaNetX MNXR104083.
- Alpha-D-Ribose 5-phosphate <-> D-Ribulose 5-phosphate in the cytosol. Ribose-5-phosphate isomerase (EC 5.3.1.6), encoded by rpiA. MetaNetX MNXR104084.